pseurotin d
Mus musculus, Comparative Toxicogenomics Database, MeSH C000709578

Interactions in context:
- pseurotin d inhibits the reaction [Ovalbumin results in increased expression of IFNG protein] (PMID 36349590)
- pseurotin d inhibits the reaction [Ovalbumin results in increased expression of IL10 protein] (PMID 36349590)
- pseurotin d inhibits the reaction [Ovalbumin results in increased expression of IL1B protein] (PMID 36349590)
- pseurotin d inhibits the reaction [Ovalbumin results in increased expression of IL4 protein] (PMID 36349590)
- pseurotin d inhibits the reaction [Ovalbumin results in increased expression of IL6 protein] (PMID 36349590)

Effects on cell and tissue processes:
- pseurotin d inhibits the reaction [[Lipopolysaccharides co-treated with IL4 protein] results in increased B cell proliferation], in B-Lymphocytes (PMID 36349590)
- pseurotin d inhibits the reaction [Ovalbumin results in increased positive regulation of type IV hypersensitivity], in Foot (PMID 36349590)
- pseurotin d results in decreased T cell differentiation, in Th1 Cells (PMID 36349590)
- pseurotin d results in decreased T cell differentiation, in Th2 Cells (PMID 36349590)
- pseurotin d results in decreased T cell proliferation, in Th1 Cells (PMID 36349590)
- pseurotin d results in decreased T cell proliferation, in Th2 Cells (PMID 36349590)
